Organism: Mycobacterium bovis (strain BCG / Tokyo 172 / ATCC 35737 / TMC 1019)

Member: tRNA (guanine-N(7)-)-methyltransferase, gene trmB (JTY_0214), UniProt C1AJN3, EC 2.1.1.33
  guanosine(46) in tRNA + S-adenosyl-L-methionine = N(7)-methylguanosine(46) in tRNA + S-adenosyl-L-homocysteine [RHEA:42708]
  Function: Catalyzes the formation of N(7)-methylguanine at position 46 (m7G46) in tRNA.
  Evidence for the pathway: by sequence model

Pathway: N(7)-methylguanine-tRNA biosynthesis (trna modification) in Mycobacterium bovis (strain BCG / Tokyo 172 / ATCC 35737 / TMC 1019).
